Recent advances in producing food additive L‐malate: Chassis, substrate, pathway, fermentation regulation and application
Recent advances in producing food additive L‐malate: Chassis, substrate, pathway, fermentation regulation and application. Qiang Ding, et al. Microb Biotechnol. 2023 Apr;16(4):709-725. PMC10034640, F1

Recent advances in producing L‐malate chassis, substrate, and pathway. The main advances were involved in microbial chassis, substrate utilization, synthesis pathway, fermentation regulation and industrial application.
